Text mining of the figure suggests these Homo sapiens genes: MGMT, ATR, ATM

Caption: MGMT directly repairs O6-MeG adducts. If unrepaired, O6-MeG preferably mispairs with T during DNA replication leading to G:C-to-A:T transitions. Alternatively, O6-MeG lesion induces apoptosis via an MMR-dependent pathway. O6-MeG/MMR-dependent DNA damage response includes multi-pathway, multi-time scale signaling network activation led by early ATM, H2AX, ATR-CHK1, and p53 phosphorylation, then followed by late phosphorylation of ATM-CHK2 and JNK kinase, as well as dramatic increases in p53 levels and p53 transcriptional targets []. Sister chromatid exchanges (SCE) and chromosomal aberrations are induced by O6-MeG lesions via an MMR-dependent pathway in the second cell cycle []. The gaps and nicks present during this phase can form DSB that are handled by HR. With loss of MMR, cells become “methylation-tolerant” accumulating mutations and escaping cell death in the presence of unrepaired O6-MeG.
Paper: Contributions of DNA repair and damage response pathways to the non-linear genotoxic responses of alkylating agents. Joanna Klapacz, et al. Mutat Res Rev Mutat Res. ;767:77-91. PMC4818947, Figure 7
Pathway figure: Contributions of DNA repair and damage response pathways to the non-linear genotoxic responses of alkylating agents
